Reaction catalysed:
- (3R)-citramalate + succinyl-CoA = (3R)-citramalyl-CoA + succinate
- (R)-malate + succinyl-CoA = (R)-malyl-CoA + succinate
Rhea reactions: (3R)-citramalate + succinyl-CoA = (3R)-citramalyl-CoA + succinate (RHEA:38279); (R)-malate + succinyl-CoA = (R)-malyl-CoA + succinate (RHEA:40655)

Swiss-Prot proteins (1 in 1 organisms):
- Chloroflexus aurantiacus (strain ATCC 29366 / DSM 635 / J-10-fl): Caur_2266 (A9WGE3)

This is EC 2.8.3.20, succinyl-CoA--D-citramalate CoA-transferase.
Class: Transferases (EC 2.-.-.-) > Transferring sulfur-containing groups (EC 2.8.-.-) > CoA-transferases (EC 2.8.3.-)
Comments:
- The enzyme, purified from the bacterium Clostridium tetanomorphum, can also accept itaconate as acceptor, with lower efficiency.
